Left side:
- (S)-3-{[2-(1,1-dimethylallyl)-indol-3-yl]methyl}-6,7,8,8a-tetrahydropyrrolo[1,2-a]pyrazin-1-one: CHEBI:145655; formula C21H25N3O, charge 0; SMILES C=CC(C)(C)c1[nH]c2ccccc2c1CC1=CN2CCC[C@H]2C(=O)N1
- A [hydrogen acceptor]: CHEBI:13193; formula R, charge 0; SMILES *
- H(+) [hydron]: CHEBI:15378; formula H, charge 1; SMILES [H+]
Right side:
- 1-hydroxy-3-{[2-(1,1-dimethylallyl)-indol-3-yl]methyl}-6H,7H,8H-5lambda(5)-pyrrolo[1,2-a]pyrazine [1-hydroxy-3-{[2-(1,1-dimethylallyl)-indol-3-yl]methyl}-6H,7H,8H-5λ5-pyrrolo[1,2-a]pyrazin-5-ylium]: CHEBI:145657; formula C21H24N3O, charge 1; SMILES C=CC(C)(C)c1[nH]c2ccccc2c1Cc1c[n+]2c(c(O)n1)CCC2
- AH2 [hydrogen donor]: CHEBI:17499; formula H2R, charge 0; SMILES [H]*[H]
Reaction SMILES (left to right): C=CC(C)(C)C1=C(CC2=CN3CCC[C@H]3C(=O)N2)C2=C(C=CC=C2)N1.*.[H+]>>C=CC(C)(C)C1=C(CC2=NC(O)=C3CCC[N+]3=C2)C2=C(C=CC=C2)N1.[H]*[H]
Status: approved, chemically balanced.

Literature: PMID:31548667

These participants make up RHEA:62292: (S)-3-{[2-(1,1-dimethylallyl)-indol-3-yl]methyl}-6,7,8,8a-tetrahydropyrrolo[1,2-a]pyrazin-1-one + A + H(+) = 1-hydroxy-3-{[2-(1,1-dimethylallyl)-indol-3-yl]methyl}-6H,7H,8H-5lambda(5)-pyrrolo[1,2-a]pyrazine + AH2
Comment: This reaction can occur spontaneously.
